Organism: Homo sapiens

Regulation collected from pathway and interaction resources:
- CSNK2A1 (Casein kinase II subunit alpha) acts on [this gene product] [HPRD, PhosphoPoint; PMID 7689229]
- CSNK2A2 (Casein kinase II subunit alpha') acts on [this gene product] [HPRD, PhosphoPoint; PMID 7689229]
- FOXP3 (Forkhead box protein P3) regulates transcription of [this gene product] [HTRIdb; PMID 20554955]
- HIF1A (Hypoxia-inducible factor 1-alpha) regulates transcription of [this gene product] [HTRIdb; PMID 19828020]
- Binding partners, no direction known: HDAC1 [HPRD, SPIKE; PMID 11532945, 16189514]; MDM2 [Lit-BM-17, SPIKE; PMID 19166840]; YY1 [HPRD, SPIKE; PMID 11532945, 16189514]

Intercellular roles and location: intracellular

Target: FKBP3
Identifier: Q00688
Protein name: Peptidyl-prolyl cis-trans isomerase FKBP3